Organism: Escherichia coli K-12
Assembly: Heterohexamer

Components:
- ftsQ (Cell division protein FtsQ, UniProt P06136), 2 copies
- ftsB (Cell division protein FtsB, UniProt P0A6S5), 2 copies
- ftsL (Cell division protein FtsL, UniProt P0AEN4), 2 copies

PDB structures: 5Z2W
Evidence: physical interaction evidence used in manual assertion (ECO:0000353); intact:EBI-6391649
References: PMID 22888013, PMID 30206170

Complex: FtsQBL complex
Complex Portal accession: CPX-3099

Sub-complex of the divisome, required for cell division. FtsQBL appears to form independently of the divisome and is hypothesized to link cytoplasmic to periplasmic events during cell division through a multitude of transient interactions. May have a structural role as a scaffold in the assembly of the divisome recruiting late divisome components.

Gene Ontology: FtsQBL complex (GO:1990587); FtsZ-dependent cytokinesis (GO:0043093); divisome complex (GO:1990586)